# CD274
Organism: Homo sapiens

Complexes listed under this subunit:
1. CD274 x2 [PDB; PDB:7c88, PDB:9eo0, PDB:9inu, PDB:7ux5, PDB:8jba, PDB:5jdr, PDB:9i0u, PDB:8xr5]